Pathway figure: Pi3K-Akt and IL-17 signaling pathway (A) PI3K-Akt signaling pathway and (B) IL-17 signaling pathway, with key target genes in the yellow box
Paper: Network Pharmacology for Analyzing the Key Targets and Potential Mechanism of Wogonin in Gliomas. Zaizhong Wang, et al. Front Pharmacol. 2021;12:646187. PMC8058408, F5
Text mining of the figure suggests these Homo sapiens genes: TRA, IDE, AN, EGI, CDT1, MTOR, EIF4E, GAL, PAM, PPIA, BCR, CHL1, PTEN, BAD
